Galloway Mowat syndrome
Organism: Homo sapiens
Source: DisGeNet, disease

Members (7):
- LAGE3, NUP107, OSGEP, TP53RK, TPRKB, WDR73, ZNF592